Caption: Intrinsic and extrinsic apoptosis pathway. Adapted and partially modified from []
Paper: Relationship between periodontal disease and butyric acid produced by periodontopathic bacteria. Michihiro Shirasugi, et al. Inflamm Regen. 2018;38:23. PMC6296098, Fig. 1
Pathway figure: Intrinsic and extrinsic apoptosis pathway
